Organism: Homo sapiens

Ligands in cell-cell communication lists:
1. INHBA+INHBB: listed by CellChatDB (via LIANA), CellChatDB v2, CellPhoneDB (via LIANA), CellPhoneDB v5, ICELLNET (via LIANA), ICELLNET v2, LIANA consensus, OmniPath ligrecextra; ACTIVIN signalling; secreted signaling; Signaling by Inhibin/Activin; ligand-receptor; Cytokine: TGF; PMID 2457849, 22991378, 22710174, 8622651, 8721982
2. INHBB (Inhibin beta B chain): listed by CellChatDB (via LIANA), CellChatDB v2, CellPhoneDB (via LIANA), ICELLNET (via LIANA), ICELLNET v2, OmniPath ligrecextra; ACTIVIN signalling; secreted signaling; KEGG: hsa04355; Cytokine: TGF; PMID 8622651, 8721982
3. GDF1 (Embryonic growth/differentiation factor 1): listed by Cellinker (via LIANA), ICELLNET (via LIANA), ICELLNET v2, LIANA consensus; Cytokine: TGF; PMID 22710174, 27481709
4. GDF3 (Growth/differentiation factor 3): listed by Cellinker (via LIANA), ICELLNET (via LIANA), ICELLNET v2, LIANA consensus; Cytokine: TGF; PMID 22710174, 27481709
5. INHBC (Inhibin beta C chain): listed by CellChatDB (via LIANA), CellChatDB v2, LIANA consensus, OmniPath ligrecextra; ACTIVIN signalling; secreted signaling; KEGG: hsa04359
6. INHBE (Inhibin beta E chain): listed by CellChatDB (via LIANA), CellChatDB v2, LIANA consensus, OmniPath ligrecextra; ACTIVIN signalling; secreted signaling; KEGG: hsa04363
7. NODAL (Nodal homolog): listed by Cellinker (via LIANA), ICELLNET (via LIANA), ICELLNET v2, LIANA consensus; Cytokine: TGF; PMID 17878607
8. INHA (Inhibin alpha chain): listed by CellPhoneDB v5, OmniPath ligrecextra; Signaling by Inhibin/Activin; ligand-receptor; PMID 22710174, 22991378
9. BAMBI (BMP and activin membrane-bound inhibitor homolog): listed by OmniPath ligrecextra; inhibition
10. INHA+INHBA: listed by OmniPath ligrecextra
11. INHA+INHBB: listed by OmniPath ligrecextra
12. INHBA (Inhibin beta A chain): listed by CellPhoneDB (via LIANA)
13. INHBA+INHA: listed by CellPhoneDB v5; Signaling by Inhibin/Activin; ligand-receptor; PMID 22710174, 22991378
14. INHBB+INHA: listed by CellPhoneDB v5; Signaling by Inhibin/Activin; ligand-receptor; PMID 22710174, 22991378

Receptor: ACVR1C+ACVR2B